Pathway figure: Comparative Multi-Omics Analysis Reveals Lignin Accumulation Affects Peanut Pod Size
Paper: Comparative Multi-Omics Analysis Reveals Lignin Accumulation Affects Peanut Pod Size. Zhenghao Lv, et al. Int J Mol Sci. 2022 Nov;23(21):13533. PMC9658497, F6

Caption: Transcriptomic and metabolic shifts in the phenylpropanoid biosynthesis pathway in Tif and Lps during the process of pod development. DAMs involved in the pathway are marked in red, and the relative content of each metabolite is displayed in the form of a heat map. The color scale indicates low (blue) to high (red) contents. For genes, heat maps represent the expression levels of DEGs in Tif and Lps; each row corresponds to a DEG, and the expression levels are shown in dark blue (downregulated) and dark red (upregulated).
